The Fanconi anaemia pathway
Mechanism and disease association of E2-conjugating enzymes: lessons from UBE2T and UBE2L3. Arno F. Alpi, et al. Biochem J. 2016 Oct 15;473(20):3401-3419. PMC5095918, F2

The FA pathway comprising 20 proteins is grouped into two classes: class I defines an upstream ubiquitin signalling module, and class II consists of downstream DNA repair proteins. The FA core complex is activated by stalled replication forks and co-operates with the E2-conjugating enzyme UBE2T (T) to monoubiquitinate the heterodimer FANCI-FANCD2 (I-D2). The RING E3 ligase FANCL (L) is the catalytic subunit, with associated FANCB (B) and FAAP-100 (F-100). Recruitment to stalled forks is mediated by FANCM (M), FAAP-10, -16, and -24. Monoubiquitinated I–D2 then promotes DNA repair by coordinating TLS (translesion synthesis) polymerase, nucleases, and HR-dependent pathways.

Text mining of the figure suggests these Homo sapiens genes: F10, BRCA2, REV1
